MNXR197342: Tegafur monooxygenase

Reaction: reduced cytochrome P450 + O2 + Tegafur = Succinic aldehyde + 5-Fluorouracil + oxidized cytochrome P450 + H2O
Not balanced or not checked.
Compounds:
- reduced cytochrome P450 (MNXM12867; chebi:4058)
- O2 (MNXM735438; chebi:15379), O2, charge 0, SMILES O=O
- Tegafur (MNXM9133; chebi:32188), C8H9FN2O3, charge 0, SMILES O=C1NC(=O)N(C2CCCO2)C=C1F
- Succinic aldehyde (MNXM12965; chebi:80762), C4H6O2, charge 0, SMILES O=CCCC=O
- 5-Fluorouracil (MNXM1368743; biggM:5flura)
- oxidized cytochrome P450 (MNXM66023; chebi:4057)
- H2O (WATER; mnx:WATER), H2O, charge 0, SMILES [H]O[H]

The same reaction in each source database:
- BiGG TEGAMO (Tegafur monooxygenase): H2O H2O + 5-Fluorouracil + Oxidized flavoprotein (cytochrome P-450) + Succinic aldehyde = H+ + O2 O2 + Reduced flavoprotein (cytochrome P-450) + Tegafur
